EC 2.4.1.13: sucrose synthase (BRENDA) (part 2 of 11)

Protein (continued):
- SUS1 (P49040), SUS3 (Q9M111) (SUS1 (P49040): isoform SUS1; SUS3 (Q9M111): isoform Sus3); Arabidopsis thaliana [Baroja-Fernandez 2012]
- sus1 (Q0E7D4) (sucrose synthase 1); Coffea arabica [Abid 2009]
- SUS2 (O24301); Pisum sativum [Marino 2008]
- SUS2 (O24301), ness (O81610), sus3 (Q9AVR8), Q9T0M9 (SUS2 (O24301): sucrose synthase 2; ness (O81610): nodule-enhanced sucrose synthase; sus3 (Q9AVR8): sucrose synthase 3); Pisum sativum [Abid 2009]
- SUS2 (Q00917), SUS3 (Q9M111) (SUS2 (Q00917): isoform Sus2; SUS3 (Q9M111): isoform Sus3); Arabidopsis thaliana [Angeles-Nunez 2010]
- sus3 (E0Z1D0), E0Z1D1 (sus3 (E0Z1D0): isoform Sus3; E0Z1D1: isoform Sus4); Solanum lycopersicum [Goren 2011]
- SUS3 (Q43009); Oryza sativa [Huang 2016]
- sus4 (Q7Y078); Solanum tuberosum [Munoz 2005]
- sus4 (Q7Y078) (gene StSUS4); Solanum tuberosum [Li 2013]
- SUS5 (F4K5W8), SUS1 (P49040), SUS2 (Q00917) (SUS1 (P49040): sucrose synthase 1; SUS2 (Q00917): sucrose synthase 2); Arabidopsis thaliana [Abid 2009]
- SUS5 (F4K5W8), SUS1 (P49040), SUS2 (Q00917), SUS6 (Q9FX32), SUS4 (Q9LXL5), SUS3 (Q9M111) (SUS5 (F4K5W8): isozyme SUS5; SUS1 (P49040): isozyme SUS1; SUS2 (Q00917): isozyme SUS2; SUS6 (Q9FX32): isozyme SUS6; SUS4 (Q9LXL5): isozyme SUS4; SUS3 (Q9M111): isozyme SUS3); Arabidopsis thaliana, Arabidopsis thaliana Col-0 [Santaniello 2014]
- SUS5 (F4K5W8), SUS1 (P49040), SUS2 (Q00917), SUS6 (Q9FX32), SUS4 (Q9LXL5), SUS3 (Q9M111) (SUS5 (F4K5W8): isozyme SUS5; gene SUS5; SUS1 (P49040): isozyme SUS1; gene sus1; SUS2 (Q00917): isozyme SUS2; gene SUS2; SUS6 (Q9FX32): isozyme SUS6; gene SUS6; SUS4 (Q9LXL5): isozyme SUS4; gene SUS4; SUS3 (Q9M111): isozyme SUS3; gene SUS3); Arabidopsis thaliana [Cabello 2014]
- SUS5 (F4K5W8), SUS1 (P49040), SUS2 (Q00917), SUS6 (Q9FX32), SUS4 (Q9LXL5), SUS3 (Q9M111) (SUS5 (F4K5W8): isozyme SUS5; six full-length SuSy genes; SUS1 (P49040): isozyme SUS1; six full-length SuSy genes; SUS2 (Q00917): isozyme SUS2; six full-length SuSy genes; SUS6 (Q9FX32): isozyme SUS6; six full-length SuSy genes; SUS4 (Q9LXL5): isozyme SUS4; six full-length SuSy genes; SUS3 (Q9M111): isozyme SUS3; six full-length SuSy genes); Arabidopsis thaliana [Nguyen 2016]
- SUS5 (F4K5W8), SUS1 (P49040), SUS2 (Q00917), SUS6 (Q9FX32), SUS4 (Q9LXL5), SUS3 (Q9M111) (SUS5 (F4K5W8): syncytia induced by nematode Heterodera schachtii; SUS1 (P49040): syncytia induced by nematode Heterodera schachtii; SUS2 (Q00917): syncytia induced by nematode Heterodera schachtii; SUS6 (Q9FX32): syncytia induced by nematode Heterodera schachtii; SUS4 (Q9LXL5): syncytia induced by nematode Heterodera schachtii; SUS3 (Q9M111): syncytia induced by nematode Heterodera schachtii); Arabidopsis thaliana [Siddique 2009]
- SUS5 (H6TFZ4), SUS2 (P30298), SUS1 (P31924), SUS4 (Q10LP5), SUS3 (Q43009), SUS6 (Q6K973) (var. japonica, cv. Nipponbare, genes SUS1-4; SUS5 (H6TFZ4): genes SUS5; var. japonica, cv. Nipponbare, gene SUS5; SUS2 (P30298): gene SUS2; var. japonica, cv. Nipponbare, gene SUS2; SUS1 (P31924): gene SUS1; var. japonica, cv. Nipponbare, gene SUS1; SUS4 (Q10LP5): gene SUS4; var. japonica, cv. Nipponbare, gene SUS4; SUS3 (Q43009): gene SUS3; var. japonica, cv. Nipponbare, gene SUS3; SUS6 (Q6K973): gene SUS6; var. japonica, cv. Nipponbare, gene SUS6); Oryza sativa [Hirose 2008]
- SuSy3 (Q00P15), SuSy1 (Q00P16) (SuSy3 (Q00P15): gene SuSy3; SuSy1 (Q00P16): gene SuSy1); Eucalyptus grandis [Abid 2009]

Reaction and mechanism:
- NDP-alpha-D-glucose + D-fructose = NDP + sucrose (mechanism); Triticum aestivum, Leleba oldhami, Vigna radiata var. radiata, Zea mays, Helianthus tuberosus [Anand 1986, Yang 1977, Delmer 1972, Doehlert 1987, Wolosiuk 1974]

Natural substrates and products:
- SUS2 may function to regulate SUS1 membrane association by formation of SUS1SUS2 hetero-oligomers; Zea mays [Duncan 2006]
- SuS is involved in the Suc to polysaccharides conversion. Glycogen content in an Anabaena sp. mutant strain with an insertion inactivation of susA was lower than in the wild type strain under diazotrophic conditions, while both glycogen and polysaccharides levels are higher in a mutant strain constitutively overexpressing susA; Anabaena sp. [Curatti 2008]
- it is possible that sucrose synthase provides monosaccharide precursors for mucilage synthesis; Zea mays [Kladnik 2004]
- it is supposed that the sucrose synthase activity in sugar-beet roots is controlled by sucrose synthesized in leaves rather than by phytohormones; Beta vulgaris [Sakalo 2004]
- mtSUS plays a non-sucrolytic role; Zea mays [Subbaiah 2006]
- nitrogen fixation can occur in Lotus japonicus nodules even in the absence of LjSUS3 (the major nodule-induced isoform of SUS), so LjSUS1 must also contribute to the maintenance of nitrogen assimilation; Lotus japonicus [Horst 2007]
- results support the model that nodule-enhanced Suc synthase 1 of the model legume Medicago truncatula is required for the establishment and maintenance of an efficient N-fixing symbiosis; Medicago truncatula [Baier 2007]
- sucrose synthase affects carbon partitioning to increase cellulose production and altered cell wall ultrastructure, overview; Gossypium hirsutum [Coleman 2009]
- sucrose synthase appears to be largely responsible for feeding assimilated carbon into sink metabolism; Vicia faba, Daucus carota [Sturm 1999]
- sucrose synthase appears to be largely responsible for feeding assimilated carbon into sink metabolism. SH1 isozyme preferentially provides the substrate for cellulose biosynthesis, whereas SUS1 generates precursors for starch biosynthesis; Zea mays [Sturm 1999]
- ADP + sucrose -> ADP-glucose + D-fructose (ADP-glucose produced by SuSy is linked to starch biosynthesis. SuSy exerts a strong control on the starch biosynthetic process and controls the production of ADP-glucose accumulating in source leaves); Solanum tuberosum [Munoz 2005]
- ADP + sucrose <=> ADP-glucose + D-fructose (sucrose synthase catalyzes the de novo production of ADPglucose linked to starch biosynthesis in heterotrophic tissues of plants); Hordeum vulgare, Solanum tuberosum [Baroja-Fernandez 2003]
- ADP-glucose + D-fructose <=> ADP + sucrose; Solanum tuberosum, Nitrosomonas europaea, Zea mays [Baroja-Fernandez 2009, Wu 2015, Li 2013]
- NDP + sucrose <=> NDP-alpha-D-glucose + D-fructose; Acidithiobacillus caldus, Acidithiobacillus caldus ATCC 51756 [Trobo-Maseda 2020, Diricks 2017]
- NDP + sucrose <=> NDP-alpha-D-glucose + D-fructose (the reaction is catalyzed at low pH values); Vicia faba, Beta vulgaris, Hordeum vulgare, Pisum sativum, Zea mays, Solanum tuberosum, Arabidopsis thaliana, Nitrosomonas europaea, Vigna radiata, Helianthus tuberosus, Oryza sativa, Manihot esculenta, Anabaena sp., Ipomoea batatas, Prunus persica, Saccharum sp., Pyrus pyrifolia, Thermosynechococcus vestitus, Glycine max, Acidithiobacillus caldus, Solanum chmielewskii [Schmoelzer 2016, Schmoelzer 2017]
- NDP-alpha-D-glucose + D-fructose -> NDP + sucrose; Acidithiobacillus caldus, Arabidopsis thaliana [Lemmerer 2016, Yao 2020]
- NDP-alpha-D-glucose + D-fructose <=> NDP + sucrose; Glycine max, Acidithiobacillus caldus, Acidithiobacillus caldus ATCC 51756, Ricinus communis, Glycyrrhiza uralensis [Pei 2020, Gutmann 2017, Pei 2019, Fedosejevs 2018, Zhang 2019]
- NDP-alpha-D-glucose + D-fructose <=> NDP + sucrose (the reaction is catalyzed at high pH values); Vicia faba, Beta vulgaris, Hordeum vulgare, Pisum sativum, Zea mays, Solanum tuberosum, Arabidopsis thaliana, Nitrosomonas europaea, Vigna radiata, Helianthus tuberosus, Oryza sativa, Manihot esculenta, Anabaena sp., Ipomoea batatas, Prunus persica, Saccharum sp., Pyrus pyrifolia, Thermosynechococcus vestitus, Glycine max, Acidithiobacillus caldus, Solanum chmielewskii [Schmoelzer 2016, Schmoelzer 2017]
- NDP-glucose + D-fructose <=> NDP + sucrose; Denitrovibrio acetiphilus, Melioribacter roseus, Nitrosomonas europaea, Acidithiobacillus caldus, Denitrovibrio acetiphilus DSM 12809, Melioribacter roseus JCM 17771, Thermosynechococcus vestitus, Arabidopsis thaliana, Cucumis sativus, Cucumis sativus Guonong No. 25, Zea mays, Solanum tuberosum [Diricks 2015, Figueroa 2013, Wu 2015, Cabello 2014, Wang 2014, Li 2013]
- sucrose + UDP -> UDP-glucose + D-fructose (sucrose loaded into the phloem of a poplar leaf is used directly by sucrose synthase associated with various beta-glucan synthases in the stem for UDPglucose formation in the sink tissue, thereby conserving the high energy bond between glucose and fructose); Vigna radiata [Konishi 2004]
- UDP + sucrose -> UDP-glucose + D-fructose (biochemical pathway for sucrose degradation. Repression of invertase and mobilization of sucrose via the energetically less costly route provided by SuSY is important in growing tubers because it conserves oxygen and allows higher internal oxygen tensions to be maintained); Solanum tuberosum [Bologa 2003]
- UDP + sucrose -> UDP-glucose + D-fructose (involved in sucrose metabolism); Vicia faba [Weber 1996]
- UDP + sucrose -> UDP-glucose + D-fructose (regulation of enzyme); Vicia faba [Weber 1996]
- UDP + sucrose -> UDP-glucose + D-fructose (under appropriate conditions, the enzyme participates in the in vitro mobilization of sucrose from tonoplast vesicles); Beta vulgaris [Etxeberria 2003]
- UDP + sucrose <=> UDP-glucose + D-fructose; Beta vulgaris, Vigna radiata var. radiata [Avigad 1966, Delmer 1972]
- UDP + sucrose <=> UDP-glucose + D-fructose (major enzyme of sucrose synthesis); Saccharum officinarum [Patil 1972]
- UDP + sucrose <=> UDP-glucose + D-fructose (regulation of enzyme); Beta vulgaris [Pavlinova 2002]
- UDP + sucrose <=> UDP-glucose + D-fructose (role of isoforms I, II); Pyrus pyrifolia [Tanase 2000]
- UDP + sucrose; comment, then products: involved in sucrose metabolism UDP-glucose + D-fructose; Ipomoea batatas [Murata 1971]
- UDP-alpha-D-glucose + D-fructose 6-phosphate -> UDP + sucrose 6-phosphate (sucrose synthase plays an important role in sugar metabolism during sucrose accumulation in the coffee fruit); Coffea arabica [Geromel 2006]
- UDP-alpha-D-glucose + D-fructose <=> UDP + sucrose; Solanum tuberosum [Sauerzapfe 2008]
- UDP-glucose + D-fructose -> UDP + sucrose; Cicer arietinum, Gossypium hirsutum, Zea mays, Citrus x paradisi, Solanum lycopersicum, Arabidopsis thaliana, Vicia faba, Glycine max, Eucalyptus grandis, Pisum sativum, Oryza sativa, Coffea arabica, Solanum tuberosum, Daucus carota, Vigna angularis, Cajanus cajan [Kumar 2009, Ruan 2008, Abid 2009, Fujii 2010, Hirose 2008, Kumutha 2008, Bruskova 2009]
- UDP-glucose + D-fructose -> UDP + sucrose (the level of sucrose synthase activity in the developing cotyledons of plant genotypes differing in seed size at 500 to 600 growing degree days is correlated with the final seed size at maturity); Cicer arietinum [Turner 2009]
- UDP-glucose + D-fructose <=> UDP + sucrose; Cucumis melo, Solanum tuberosum, Prunus persica, Pisum sativum, Arabidopsis thaliana, Nitrosomonas europaea, Arabidopsis thaliana Col-0, Zea mays, Betula pendula [Wen 2010, Baroja-Fernandez 2009, Wang 2009, Nikitin 2010, Nguyen 2016, Wu 2015, Santaniello 2014, Li 2013, Galibina 2015]
- UDP-glucose + D-fructose <=> UDP + sucrose (preferred substrates in both reaction directions); Oryza sativa [Huang 2016]
- UDP-glucose + D-fructose <=> UDP + sucrose (the enzyme preferentially functions in the direction of sucrose cleavage at most cellular condition, it also catalyzes the synthetic reaction); Populus simonii x Populus nigra [Wei 2015]

Substrates and products:
- L-sorbose, 5-keto-D-fructose, D-tagatose, fructose 6-phosphate, levanbiose can replace fructose to a small extent, no glucosyl acceptors are D-xylulose, L-rhamnulose, D-glucoheptulose, D-mannoheptulose, turanose, inulobiose, melibiulose, lactulose, cellobiulose, 3,4-di-O-methylfructose, dihydroxyacetone, pyruvate; Beta vulgaris [Avigad 1966]
- UDP-glucose is preferred before ADP-glucose; Denitrovibrio acetiphilus, Melioribacter roseus, Nitrosomonas europaea, Acidithiobacillus caldus, Nitrosomonas europaea ATCC 19718, Denitrovibrio acetiphilus DSM 12809, Melioribacter roseus JCM 17771, Acidithiobacillus caldus ATCC 51756 [Diricks 2015]
- substrate specificities of recombinant wild-type and mutant enzymes expressed in Escherichia coli or in Saccharomyces cerevisia, overview; Solanum tuberosum [Sauerzapfe 2008]
- unique nucleotide specificity of the sucrose synthase from Thermosynechococcus elongatus; Thermosynechococcus vestitus [Figueroa 2013]
- ADP + sucrose -> ADP-glucose + D-fructose; Solanum tuberosum [Munoz 2005]
- ADP + sucrose <=> ADP-alpha-D-glucose + D-fructose; Vicia faba, Beta vulgaris, Hordeum vulgare, Pisum sativum, Zea mays, Solanum tuberosum, Arabidopsis thaliana, Nitrosomonas europaea, Vigna radiata, Helianthus tuberosus, Oryza sativa, Manihot esculenta, Anabaena sp., Ipomoea batatas, Prunus persica, Saccharum sp., Pyrus pyrifolia, Thermosynechococcus vestitus, Glycine max, Acidithiobacillus caldus, Solanum chmielewskii, Acidithiobacillus caldus ATCC 51756 [Schmoelzer 2016, Diricks 2017]
- ADP + sucrose <=> ADP-glucose + D-fructose; Hordeum vulgare, Solanum tuberosum, Arabidopsis thaliana [Baroja-Fernandez 2003, Baroja-Fernandez 2012]
- ADP-alpha-D-glucose + D-fructose -> ADP + sucrose; Acidithiobacillus caldus [Lemmerer 2016]
- ADP-alpha-D-glucose + D-fructose <=> ADP + sucrose; Vicia faba, Beta vulgaris, Hordeum vulgare, Pisum sativum, Zea mays, Solanum tuberosum, Arabidopsis thaliana, Nitrosomonas europaea, Vigna radiata, Helianthus tuberosus, Oryza sativa, Manihot esculenta, Anabaena sp., Ipomoea batatas, Prunus persica, Saccharum sp., Pyrus pyrifolia, Thermosynechococcus vestitus, Glycine max, Acidithiobacillus caldus, Solanum chmielewskii [Schmoelzer 2016]
- ADP-glucose + D-fructose <=> ADP + sucrose; Beta vulgaris, Oryza sativa, Vigna radiata var. radiata, Glycine max, Populus tremuloides, Cucumis sativus, Anabaena sp., Denitrovibrio acetiphilus, Melioribacter roseus, Nitrosomonas europaea, Acidithiobacillus caldus, Nitrosomonas europaea ATCC 19718, Denitrovibrio acetiphilus DSM 12809, Melioribacter roseus JCM 17771, Acidithiobacillus caldus ATCC 51756 [Avigad 1966, Nomura 1973, Delmer 1972, Morell 1985, Graham 1978, Gross 1982, Porchia 1999, Diricks 2015]
- ADP-glucose + D-fructose <=> ADP + sucrose (product: ADP is the best acceptor substrate in sucrose cleavage); Thermosynechococcus vestitus [Figueroa 2013]
- CDP + sucrose <=> CDP-alpha-D-glucose + D-fructose; Vicia faba, Beta vulgaris, Hordeum vulgare, Pisum sativum, Zea mays, Solanum tuberosum, Arabidopsis thaliana, Nitrosomonas europaea, Vigna radiata, Helianthus tuberosus, Oryza sativa, Manihot esculenta, Anabaena sp., Ipomoea batatas, Prunus persica, Saccharum sp., Pyrus pyrifolia, Thermosynechococcus vestitus, Glycine max, Acidithiobacillus caldus, Solanum chmielewskii [Schmoelzer 2016]
- CDP-alpha-D-glucose + D-fructose <=> CDP + sucrose; Vicia faba, Beta vulgaris, Hordeum vulgare, Pisum sativum, Zea mays, Solanum tuberosum, Arabidopsis thaliana, Nitrosomonas europaea, Vigna radiata, Helianthus tuberosus, Oryza sativa, Manihot esculenta, Anabaena sp., Ipomoea batatas, Prunus persica, Saccharum sp., Pyrus pyrifolia, Thermosynechococcus vestitus, Glycine max, Acidithiobacillus caldus, Solanum chmielewskii [Schmoelzer 2016]
- CDP-glucose + D-fructose -> CDP + sucrose; Beta vulgaris, Tetradesmus obliquus, Chlorella vulgaris, Oryza sativa [Avigad 1966, Duran 1977, Nomura 1973]
- CDP-glucose + D-fructose <=> CDP + sucrose; Oryza sativa, Vigna radiata var. radiata, Glycine max, Anabaena sp., Nitrosomonas europaea, Acidithiobacillus caldus, Nitrosomonas europaea ATCC 19718, Acidithiobacillus caldus ATCC 51756, Thermosynechococcus vestitus [Elling 1993, Delmer 1972, Morell 1985, Porchia 1999, Diricks 2015, Figueroa 2013]
- dTDP + sucrose <=> dTDP-alpha-D-glucose + D-fructose; Vicia faba, Beta vulgaris, Hordeum vulgare, Pisum sativum, Zea mays, Solanum tuberosum, Arabidopsis thaliana, Nitrosomonas europaea, Vigna radiata, Helianthus tuberosus, Oryza sativa, Manihot esculenta, Anabaena sp., Ipomoea batatas, Prunus persica, Saccharum sp., Pyrus pyrifolia, Thermosynechococcus vestitus, Glycine max, Acidithiobacillus caldus, Solanum chmielewskii [Schmoelzer 2016]
- dTDP-alpha-D-glucose + D-fructose <=> dTDP + sucrose; Vicia faba, Beta vulgaris, Hordeum vulgare, Pisum sativum, Zea mays, Solanum tuberosum, Arabidopsis thaliana, Nitrosomonas europaea, Vigna radiata, Helianthus tuberosus, Oryza sativa, Manihot esculenta, Anabaena sp., Ipomoea batatas, Prunus persica, Saccharum sp., Pyrus pyrifolia, Thermosynechococcus vestitus, Glycine max, Acidithiobacillus caldus, Solanum chmielewskii [Schmoelzer 2016]
- dUDP + sucrose <=> dUDP-alpha-D-glucose + D-fructose; Vicia faba, Beta vulgaris, Hordeum vulgare, Pisum sativum, Zea mays, Solanum tuberosum, Arabidopsis thaliana, Nitrosomonas europaea, Vigna radiata, Helianthus tuberosus, Oryza sativa, Manihot esculenta, Anabaena sp., Ipomoea batatas, Prunus persica, Saccharum sp., Pyrus pyrifolia, Thermosynechococcus vestitus, Glycine max, Acidithiobacillus caldus, Solanum chmielewskii [Schmoelzer 2016]
- dUDP-alpha-D-glucose + D-fructose <=> dUDP + sucrose; Vicia faba, Beta vulgaris, Hordeum vulgare, Pisum sativum, Zea mays, Solanum tuberosum, Arabidopsis thaliana, Nitrosomonas europaea, Vigna radiata, Helianthus tuberosus, Oryza sativa, Manihot esculenta, Anabaena sp., Ipomoea batatas, Prunus persica, Saccharum sp., Pyrus pyrifolia, Thermosynechococcus vestitus, Glycine max, Acidithiobacillus caldus, Solanum chmielewskii [Schmoelzer 2016]
- GDP + sucrose <=> GDP-alpha-D-glucose + D-fructose; Vicia faba, Beta vulgaris, Hordeum vulgare, Pisum sativum, Zea mays, Solanum tuberosum, Arabidopsis thaliana, Nitrosomonas europaea, Vigna radiata, Helianthus tuberosus, Oryza sativa, Manihot esculenta, Anabaena sp., Ipomoea batatas, Prunus persica, Saccharum sp., Pyrus pyrifolia, Thermosynechococcus vestitus, Glycine max, Acidithiobacillus caldus, Solanum chmielewskii [Schmoelzer 2016]
- GDP-alpha-D-glucose + D-fructose <=> GDP + sucrose; Vicia faba, Beta vulgaris, Hordeum vulgare, Pisum sativum, Zea mays, Solanum tuberosum, Arabidopsis thaliana, Nitrosomonas europaea, Vigna radiata, Helianthus tuberosus, Oryza sativa, Manihot esculenta, Anabaena sp., Ipomoea batatas, Prunus persica, Saccharum sp., Pyrus pyrifolia, Thermosynechococcus vestitus, Glycine max, Acidithiobacillus caldus, Solanum chmielewskii [Schmoelzer 2016]
- GDP-glucose + D-fructose -> GDP + sucrose; Vicia faba [Ross 1992]
- GDP-glucose + D-fructose <=> GDP + sucrose; Oryza sativa, Vigna radiata var. radiata, Glycine max, Populus tremuloides, Anabaena sp., Nitrosomonas europaea, Acidithiobacillus caldus, Nitrosomonas europaea ATCC 19718, Acidithiobacillus caldus ATCC 51756, Thermosynechococcus vestitus [Elling 1993, Delmer 1972, Morell 1985, Graham 1978, Porchia 1999, Diricks 2015, Figueroa 2013]
- IDP-glucose + D-fructose -> IDP + sucrose; Oryza sativa [Elling 1993]
- NDP-glucose + D-fructose <=> NDP + sucrose (the enzyme prefers transferring glucose from ADP-glucose rather than UDP-glucose); Nitrosomonas europaea [Wu 2015]
- TDP-glucose + D-fructose -> TDP + sucrose; Solanum tuberosum [Römer 2004]
- TDP-glucose + D-fructose <=> TDP + sucrose; Beta vulgaris, Vigna radiata var. radiata, Oryza sativa [Avigad 1966, Delmer 1972, Elling 1995]
- TDP-glucose + D-fructose <=> TDP + sucrose (lower activity in sucrose cleavage); Thermosynechococcus vestitus [Figueroa 2013]
- UDP + sucrose -> UDP-alpha-D-glucose + D-fructose; Beta vulgaris, Micractinium conductrix [Fugate 2019, Chen 2023]

References:
[Avigad 1966] Avigad, G.; Milner, Y. UDP-Glucose:fructose transglucosylase from suger beet roots (1966), Methods Enzymol., 8, 341-345.
[Anand 1986] Anand, S.; Singh, R. Sucrose synthase from immature wheat grains (1986), J. Plant Sci. Res., 2, 1-10.
[Yang 1977] Yang, C.L.; Su, J.C. Kinetic mechanism of sucrose synthetase from the shoot of bamboo Leleba oldhami (1977), Proc. Natl. Sci. Counc. Part 2 (Taiwan), 10, 271-284.
[Duran 1977] Duran, W.R.; Pontis, H.G. Sucrose metabolism in green algae. I. The presence of sucrose synthetase and sucrose phosphate synthetase (1977), Mol. Cell. Biochem., 16, 149-152.
[Patil 1972] Patil, B.A.; Joshi, G.V. Effect of magnesium(2+) and manganese(2+) ions on sucrose synthetase in sugarcane leaves (1972), Proc. Indian Natl. Sci. Acad. Part B, 38, 50-54.
[Elling 1993] Elling, L.; Kula, M.R. Purification of sucrose synthase from rice and its protein-chemical characterization (1993), J. Biotechnol., 29, 277-286.
[Nomura 1973] Nomura, T.; Akazawa, T. Enzymic mechanism of starch stynthesis in ripening rice grains. VII. Purification and enzymic properties of sucrose synthetase (1973), Arch. Biochem. Biophys., 156, 644-652.
[Delmer 1972] Delmer, D.P. The purification and properties of sucrose synthetase from etiolated Phaseolus aureus seedlings (1972), J. Biol. Chem., 247, 3822-3828.
[Murata 1971] Murata, T. Sucrose synthetase of sweet potato roots (1971), Agric. Biol. Chem., 35, 1441-1448.
[Morell 1985] Morell, M.; Copeland, L. Sucrose synthase of soybean nodules (1985), Plant Physiol., 78, 149-154.
[Graham 1978] Graham, L.L.; Johnson, M.A. Sucrose synthetase from triploid quaking aspen callus (1978), Phytochemistry, 17, 1231-1233.
[Gross 1982] Gross, K.C.; Pharr, D.M. Cucumber fruit sucrose synthetase isozymes (1982), Phytochemistry, 21, 1241-1244.
[Ross 1992] Ross, H.A.; Davies, H.V. Purification and characterization of sucrose synthase from the cotyledons of Vicia faba L. (1992), Plant Physiol., 100, 1008-1013.
[Doehlert 1987] Doehlert, D.C. Substrate inhibition of maize endosperm sucrose synthase by fructose and its interaction with glucose inhibition (1987), Plant Sci., 52, 153-157.
[Wolosiuk 1974] Wolosiuk, R.W.; Pontis, H.G. Studies on sucrose synthetase. Kinetic mechanism (1974), Arch. Biochem. Biophys., 165, 140-145.
[Elling 1995] Elling, L.; Kula, M.R. Characterization of sucrose synthase from rice grains for the enzymic synthesis of UDP and TDP glucose (1995), Enzyme Microb. Technol., 17, 929-934.
[Porchia 1999] Porchia, A.C.; Curatti, L.; Salerno, G.L. Sucrose metabolism in cyanobacteria: sucrose synthase from Anabaena sp. strain PCC 7119 is remarkably different from the plant enzymes with respect to substrate affinity and amino-terminal sequence (1999), Planta, 210, 34-40.
[Tanase 2000] Tanase, K.; Yamaki, S. Purification and characterization of two sucrose synthase isoforms from Japanese pear fruit (2000), Plant Cell Physiol., 41, 408-414.
[Pavlinova 2002] Pavlinova, O.A.; Balakhontsev, E.N.; Prasolova, M.F.; Turkina, M.V. Sucrose-phosphate synthase, sucrose synthase, and invertase in sugar beet leaves (2002), Russ. J. Plant Physiol., 49, 68-73.
[Weber 1996] Weber, H.; Buchner, P.; Borisjuk, L.; Wobus, U. Sucrose metabolism during cotyledon development of Vicia faba l. is controlled by the concerted action of both sucrose-phosphate synthase and sucrose synthase: Expression patterns, metabolic regulation and implications for seed development (1996), Plant J., 9, 841-850.
[Kladnik 2004] Kladnik, A.; Vilhar, B.; Chourey, P.S.; Dermastia, M. Sucrose synthase isozyme SUS1 in the maize root cap is preferentially localized in the endopolyploid outer cells (2004), Can. J. Bot., 82, 96-103.
[Römer 2004] Römer, U.; Schrader, H.; Gunther, N.; Nettelstroth, N.; Frommer, W.B.; Elling, L. Expression, purification and characterization of recombinant sucrose synthase 1 from Solanum tuberosum L. for carbohydrate engineering (2004), J. Biotechnol., 107, 135-149.
[Etxeberria 2003] Etxeberria, E.; Gonzalez, P. Evidence for a tonoplast-associated form of sucrose synthase and its potential involvement in sucrose mobilization from the vacuole (2003), J. Exp. Bot., 54, 1407-1414.
[Baroja-Fernandez 2003] Baroja-Fernandez, E.; Munoz, F.J.; Saikusa, T.; Rodriguez-Lopez, M.; Akazawa, T.; Pozueta-Romero, J. Sucrose synthase catalyzes the de novo production of ADPglucose linked to starch biosynthesis in heterotrophic tissues of plants (2003), Plant Cell Physiol., 44, 500-509.
[Bologa 2003] Bologa, K.L.; Fernie, A.R.; Leisse, A.; Loureiro, M.E.; Geigenberger, P. A bypass of sucrose synthase leads to low internal oxygen and impaired metabolic performance in growing potato tubers (2003), Plant Physiol., 132, 2058-2072.
[Konishi 2004] Konishi, T.; Ohmiya, Y.; Hayashi, T. Evidence that sucrose loaded into the phloem of a poplar leaf is used directly by sucrose synthase associated with various beta-glucan synthases in the stem (2004), Plant Physiol., 134, 1146-1152.
[Sakalo 2004] Sakalo, V.D.; Kurchii, V.M. Hormonal control of sucrose phosphate synthase and sucrose synthase in sugar beet (2004), Russ. J. Plant Physiol., 51, 183-188.
[Subbaiah 2006] Subbaiah, C.C.; Palaniappan, A.; Duncan, K.; Rhoads, D.M.; Huber, S.C.; Sachs, M.M. Mitochondrial localization and putative signaling function of sucrose synthase in maize (2006), J. Biol. Chem., 281, 15625-15635.
[Geromel 2006] Geromel, C.; Ferreira, L.P.; Guerreiro, S.M.; Cavalari, A.A.; Pot, D.; Pereira, L.F.; Leroy, T.; Vieira, L.G.; Mazzafera, P.; Marraccini, P. Biochemical and genomic analysis of sucrose metabolism during coffee (Coffea arabica) fruit development (2006), J. Exp. Bot., 57, 3243-3258.
[Munoz 2005] Munoz, F.J.; Baroja-Fernandez, E.; Moran-Zorzano, M.T.; Viale, A.M.; Etxeberria, E.; Alonso-Casajus, N.; Pozueta-Romero, J. Sucrose synthase controls both intracellular ADP glucose levels and transitory starch biosynthesis in source leaves (2005), Plant Cell Physiol., 46, 1366-1376.
[Duncan 2006] Duncan, K.A.; Hardin, S.C.; Huber, S.C. The three maize sucrose synthase isoforms differ in distribution, localization, and phosphorylation (2006), Plant Cell Physiol., 47, 959-971.
[Sturm 1999] Sturm, A.; Tang, G.Q. The sucrose-cleaving enzymes of plants are crucial for development, growth and carbon partitioning (1999), Trends Plant Sci., 4, 401-407.
[Marino 2008] Marino, D.; Hohnjec, N.; Kuester, H.; Moran, J.F.; Gonzalez, E.M.; Arrese-Igor, C. Evidence for transcriptional and post-translational regulation of sucrose synthase in pea nodules by the cellular redox state (2008), Mol. Plant Microbe Interact., 21, 622-630.
[Horst 2007] Horst, I.; Welham, T.; Kelly, S.; Kaneko, T.; Sato, S.; Tabata, S.; Parniske, M.; Wang, T.L. TILLING mutants of Lotus japonicus reveal that nitrogen assimilation and fixation can occur in the absence of nodule-enhanced sucrose synthase (2007), Plant Physiol., 144, 806-820.
[Baier 2007] Baier, M.C.; Barsch, A.; Kuester, H.; Hohnjec, N. Antisense repression of the Medicago truncatula nodule-enhanced sucrose synthase leads to a handicapped nitrogen fixation mirrored by specific alterations in the symbiotic transcriptome and metabolome (2007), Plant Physiol., 145, 1600-1618.
[Curatti 2008] Curatti, L.; Giarrocco, L.E.; Cumino, A.C.; Salerno, G.L. Sucrose synthase is involved in the conversion of sucrose to polysaccharides in filamentous nitrogen-fixing cyanobacteria (2008), Planta, 228, 617-625.
[Siddique 2009] Siddique, S.; Endres, S.; Atkins, J.M.; Szakasits, D.; Wieczorek, K.; Hofmann, J.; Blaukopf, C.; Urwin, P.E.; Tenhaken, R.; Grundler, F.M.; Kreil, D.P.; Bohlmann, H. Myo-inositol oxygenase genes are involved in the development of syncytia induced by Heterodera schachtii in Arabidopsis roots (2009), New Phytol., 184, 457-472.
[Kumar 2009] Kumar, A.; Turner, N. Growth and sucrose synthase activity of developing chickpea (Cicer arietinum L.) seeds under field conditions (2009), Aust. J. Crop Sci., 3, 20-27.
[Turner 2009] Turner, N.; Furbank, R.; Berger, J.; Gremigni, P.; Abbo, S.; Leport, L. Seed size is associated with sucrose synthase activity in developing cotyledons of chickpea (2009), Crop Sci., 49, 621-627.
[Sauerzapfe 2008] Sauerzapfe, B.; Engels, L.; Elling, L. Broadening the biocatalytic properties of recombinant sucrose synthase 1 from potato (Solanum tuberosum L.) by expression in Escherichia coli and Saccharomyces cerevisiae (2008), Enzyme Microb. Technol., 43, 289-296.
[Ruan 2008] Ruan, Y.; Llewellyn, D.; Liu, Q.; Xu, S.; Wu, L.; Wang, L.; Furbank, R. Expression of sucrose synthase in the developing endosperm is essential for early seed development in cotton (2008), Funct. Plant Biol., 35, 382-393.
[Abid 2009] Abid, G.; Silue, S.; Muhovski, Y.; Jacquemin, J.M.; Toussaint, A.; Baudoin, J.P. Role of myo-inositol phosphate synthase and sucrose synthase genes in plant seed development (2009), Gene, 439, 1-10.
[Wen 2010] Wen, X.; Zhang, W.; Feng, Y.; Yu, X. Cloning and characterization of a sucrose synthase-encoding gene from muskmelon (2010), Mol. Biol. Rep., 37, 695-702.
[Baroja-Fernandez 2009] Baroja-Fernandez, E.; Munoz, F.J.; Montero, M.; Etxeberria, E.; Sesma, M.T.; Ovecka, M.; Bahaji, A.; Ezquer, I.; Li, J.; Prat, S.; Pozueta-Romero, J. Enhancing sucrose synthase activity in transgenic potato (Solanum tuberosum L.) tubers results in increased levels of starch, ADPglucose and UDPglucose and total yield (2009), Plant Cell Physiol., 50, 1651-1662.
[Fujii 2010] Fujii, S.; Hayashi, T.; Mizuno, K. Sucrose synthase is an integral component of the cellulose synthesis machinery (2010), Plant Cell Physiol., 51, 294-301.
[Hirose 2008] Hirose, T.; Scofield, G.; Terao, T. An expression analysis profile for the entire sucrose synthase gene family in rice (2008), Plant Sci., 174, 534-543.
[Kumutha 2008] Kumutha, D.; Sairam, R.; Ezhilmathi, K.; Chinnusamy, V.; Meena, R. Effect of waterlogging on carbohydrate metabolism in pigeon pea (Cajanus cajan L.): Upregulation of sucrose synthase and alcohol dehydrogenase (2008), Plant Sci., 175, 706-716.
[Coleman 2009] Coleman, H.D.; Yan, J.; Mansfield, S.D. Sucrose synthase affects carbon partitioning to increase cellulose production and altered cell wall ultrastructure (2009), Proc. Natl. Acad. Sci. USA, 106, 13118-13123.
[Wang 2009] Wang, X.; Huang, W.; Zhan, J. Effects of low light on phloem ultrastructure and subcellular localization of sucrose synthase in Prunus persica L. var. nectarina Ait. fruit (2009), Russ. J. Plant Physiol., 56, 462-469.
[Bruskova 2009] Bruskova, R.; Nikitin, A.; Satskaya, M.; Izmailov, S. Effect of nitrate on pea sucrose synthase (2009), Russ. J. Plant Physiol., 56, 74-79.
[Nikitin 2010] Nikitin, A.; Bruskova, R.; Andreeva, T.; Izmailov, S. Effect of ammonia on sucrose synthase in pea roots (2010), Russ. J. Plant Physiol., 57, 69-73.
[Angeles-Nunez 2010] Angeles-Nunez, J.G.; Tiessen, A. Arabidopsis sucrose synthase 2 and 3 modulate metabolic homeostasis and direct carbon towards starch synthesis in developing seeds (2010), Planta, 232, 701-718.
[Goren 2011] Goren, S.; Huber, S.C.; Granot, D. Comparison of a novel tomato sucrose synthase, SlSUS4, with previously described SlSUS isoforms reveals distinct sequence features and differential expression patterns in association with stem maturation (2011), Planta, 233, 1011-1023.
[Baroja-Fernandez 2012] Baroja-Fernandez, E.; Munoz, F.J.; Li, J.; Bahaji, A.; Almagro, G.; Montero, M.; Etxeberria, E.; Hidalgo, M.; Sesma, M.T.; Pozueta-Romero, J. Sucrose synthase activity in the sus1/sus2/sus3/sus4 Arabidopsis mutant is sufficient to support normal cellulose and starch production (2012), Proc. Natl. Acad. Sci. USA, 109, 321-326.
[Diricks 2015] Diricks, M.; De Bruyn, F.; Van Daele, P.; Walmagh, M.; Desmet, T. Identification of sucrose synthase in nonphotosynthetic bacteria and characterization of the recombinant enzymes (2015), Appl. Microbiol. Biotechnol., 99, 8465-8474.
[Figueroa 2013] Figueroa, C.; Asencion Diez, M.; Kuhn, M.; McEwen, S.; Salerno, G.; Iglesias, A.; Ballicora, M. The unique nucleotide specificity of the sucrose synthase from Thermosynechococcus elongatus (2013), FEBS Lett., 587, 165-169.
[Nguyen 2016] Nguyen, Q.; Luan, S.; Wi, S.; Bae, H.; Lee, D.; Bae, H. Pronounced phenotypic changes in transgenic tobacco plants overexpressing sucrose synthase may reveal a novel sugar signaling pathway (2016), Front. Plant Sci., 6, 1216.
[Wu 2015] Wu, R.; Asencion Diez, M.D.; Figueroa, C.M.; Machtey, M.; Iglesias, A.A.; Ballicora, M.A.; Liu, D. The crystal structure of Nitrosomonas europaea sucrose synthase reveals critical conformational changes and insights into sucrose metabolism in prokaryotes (2015), J. Bacteriol., 197, 2734-2746.
[Cabello 2014] Cabello, S.; Lorenz, C.; Crespo, S.; Cabrera, J.; Ludwig, R.; Escobar, C.; Hofmann, J. Altered sucrose synthase and invertase expression affects the local and systemic sugar metabolism of nematode-infected Arabidopsis thaliana plants (2014), J. Exp. Bot., 65, 201-212.
[Santaniello 2014] Santaniello, A.; Loreti, E.; Gonzali, S.; Novi, G.; Perata, P. A reassessment of the role of sucrose synthase in the hypoxic sucrose-ethanol transition in Arabidopsis (2014), Plant Cell Environ., 37, 2294-2302.
[Wang 2014] Wang, H.; Sui, X.; Guo, J.; Wang, Z.; Cheng, J.; Ma, S.; Li, X.; Zhang, Z. Antisense suppression of cucumber (Cucumis sativus L.) sucrose synthase 3 (CsSUS3) reduces hypoxic stress tolerance (2014), Plant Cell Environ., 37, 795-810.
[Li 2013] Li, J.; Baroja-Fernandez, E.; Bahaji, A.; Munoz, F.J.; Ovecka, M.; Montero, M.; Sesma, M.T.; Alonso-Casajus, N.; Almagro, G.; Sanchez-Lopez, A.M.; Hidalgo, M.; Zamarbide, M.; Pozueta-Romero, J. Enhancing sucrose synthase activity results in increased levels of starch and ADP-glucose in maize (Zea mays L.) seed endosperms (2013), Plant Cell Physiol., 54, 282-294.
[Huang 2016] Huang, Y.C.; Hsiang, E.C.; Yang, C.C.; Wang, A.Y. New insight into the catalytic properties of rice sucrose synthase (2016), Plant Mol. Biol., 90, 127-135.
[Wei 2015] Wei, Z.; Qu, Z.; Zhang, L.; Zhao, S.; Bi, Z.; Ji, X.; Wang, X.; Wei, H. Overexpression of poplar xylem sucrose synthase in tobacco leads to a thickened cell wall and increased height (2015), PLoS ONE, 10, e0120669.
[Galibina 2015] Galibina, N.; Novitskaya, L.; Krasavina, M.; Moshchenskaya, Y. Activity of sucrose synthase in trunk tissues of Karelian birch during cambial growth (2015), Russ. J. Plant Physiol., 62, 381-389.
[Lemmerer 2016] Lemmerer, M.; Schmölzer, K.; Gutmann, A.; Nidetzky, B. Downstream processing of nucleoside-diphospho-sugars from sucrose synthase reaction mixtures at decreased solvent consumption (2016), Adv. Synth. Catal., 358, 3113-3122 .
[Pei 2020] Pei, J.; Sun, Q.; Gu, N.; Zhao, L.; Fang, X.; Tang, F.; Cao, F. Production of isoorientin and isovitexin from luteolin and apigenin using coupled catalysis of glycosyltransferase and sucrose synthase (2020), Appl. Biochem. Biotechnol., 190, 601-615 .
[Schmoelzer 2016] Schmoelzer, K.; Gutmann, A.; Diricks, M.; Desmet, T.; Nidetzky, B. Sucrose synthase A unique glycosyltransferase for biocatalytic glycosylation process development (2016), Biotechnol. Adv., 34, 88-111 .
[Schmoelzer 2017] Schmoelzer, K.; Lemmerer, M.; Gutmann, A.; Nidetzky, B. Integrated process design for biocatalytic synthesis by a Leloir glycosyltransferase UDP-glucose production with sucrose synthase (2017), Biotechnol. Bioeng., 114, 924-928 .
[Gutmann 2017] Gutmann, A.; Lepak, A.; Diricks, M.; Desmet, T.; Nidetzky, B. Glycosyltransferase cascades for natural product glycosylation Use of plant instead of bacterial sucrose synthases improves the UDP-glucose recycling from sucrose and UDP (2017), Biotechnol. J., 12, 1600557 .
[Pei 2019] Pei, J.; Chen, A.; Zhao, L.; Cao, F.; Li, X.; Xiao, W. Synergistic catalysis of glycosyltransferase and sucrose synthase to produce isoquercitrin through glycosylation of quercetin (2019), Chem. Nat. Compd., 55, 453-457 .
[Fedosejevs 2018] Fedosejevs, E.T.; Feil, R.; Lunn, J.E.; Plaxton, W.C. The signal metabolite trehalose-6-phosphate inhibits the sucrolytic activity of sucrose synthase from developing castor beans (2018), FEBS Lett., 592, 2525-2532 .
[Trobo-Maseda 2020] Trobo-Maseda, L.; H Orrego, A.; Guisan, J.M.; Rocha-Martin, J. Coimmobilization and colocalization of a glycosyltransferase and a sucrose synthase greatly improves the recycling of UDP-glucose Glycosylation of resveratrol 3-O-beta-D-glucoside (2020), Int. J. Biol. Macromol., 157, 510-521 .
[Zhang 2019] Zhang, L.; Gao, Y.; Liu, X.; Guo, F.; Ma, C.; Liang, J.; Feng, X.; Li, C. Mining of sucrose synthases from Glycyrrhiza uralensis and their application in the construction of an efficient UDP-recycling system (2019), J. Agric. Food Chem., 67, 11694-11702 .
[Yao 2020] Yao, D.; Gonzales-Vigil, E.; Mansfield, S.D. Arabidopsis sucrose synthase localization indicates a primary role in sucrose translocation in phloem (2020), J. Exp. Bot., 71, 1858-1869 .
[Fugate 2019] Fugate, K.K.; Eide, J.D.; Martins, D.N.; Grusak, M.A.; Deckard, E.L.; Finger, F.L. Colocalization of sucrose synthase expression and sucrose storage in the sugarbeet taproot indicates a potential role for sucrose catabolism in sucrose accumulation (2019), J. Plant Physiol., 240, 153016 .
[Diricks 2017] Diricks, M.; Gutmann, A.; Debacker, S.; Dewitte, G.; Nidetzky, B.; Desmet, T. Sequence determinants of nucleotide binding in sucrose synthase improving the affinity of a bacterial sucrose synthase for UDP by introducing plant residues (2017), Protein Eng. Des. Sel., 30, 141-148 .
[Chen 2023] Chen, K.; Lin, L.; Ma, R.; Ding, J.; Pan, H.; Tao, Y.; Li, Y.; Jia, H. Identification of sucrose synthase from Micractinium conductrix to favor biocatalytic glycosylation (2023), Front. Microbiol., 14, 1220208.